MNXR190599: Adenosylcobalamin 5'-phosphate synthase

Reaction: adenosylcob(III)inamide-GDP (MNXM1101279) + N1-(alpha-D-ribosyl)-5-hydroxybenzimidazole (MNXM7578) = GMP (MNXM1101285) + Adenosylcobalamin-HBI (MNXM5602)
Not balanced or not checked.
Compounds:
- adenosylcob(III)inamide-GDP (MNXM1101279; chebi:60487), C68H95CoN21O21P2, charge -1, SMILES CC1=C2N3[C@H]([C@H](CC(N)=O)[C@@]2(C)CCC(=O)NC[C@@H](C)OP(=O)([O-])OP(=O)([O-])OC[C@H]2O[C@@H](N4C=NC5=C4N=C(N)NC5=O)[C@H](O)[C@@H]2O)[C@]2(C)[N+]4=C(C(C)=C5[N+]6=C(C=C7[N+](=C1[C@@H](CCC(N)=O)C7(C)C)[Co-2]364C[C@H]1O[C@@H](N3C=NC4=C3N=CN=C4N)[C@H](O)[C@@H]1O)[C@@H](CCC(N)=O)[C@]5(C)CC(N)=O)[C@@H](CCC(N)=O)[C@]2(C)CC(N)=O
- N1-(alpha-D-ribosyl)-5-hydroxybenzimidazole (MNXM7578; biggM:r5hbzi)
- GMP (MNXM1101285; chebi:58115), C10H12N5O8P, charge -2, SMILES NC1=NC2=C(N=CN2[C@@H]2O[C@H](COP(=O)([O-])[O-])[C@@H](O)[C@H]2O)C(=O)N1
- Adenosylcobalamin-HBI (MNXM5602; biggM:adocblhbi)

The same reaction in each source database:
- BiGG ADOCBLS2: GMP C10H12N5O8P + H+ + Adenosylcobalamin-HBI = Adenosine-GDP-cobinamide + N1-(alpha-D-ribosyl)-5-hydroxybenzimidazole
- ModelSEED rxn10429 (Adenosylcobalamin 5'-phosphate synthase; ADOCBLS2): Adenosylcobinamide-GDP + N1-(alpha-D-ribosyl)-5-hydroxybenzimidazole = H+ + GMP + Adenosylcobalamin-HBI
